TRAPPC11 (chromosome 4 open reading frame 41)
Signalling relations curated in SPIKE. Organism: Homo sapiens.

- Interacts with: TECPR1 (IP) [PMID 20562859]